One subsystem of OptFlux repository model iCyh755, a genome-scale metabolic model of an organism that the file does not name: 2 reactions and 2 genes.
The model file names no subsystems; reactions are grouped by the subsystem or pathway that their identifiers have in BiGG, VMH, KEGG or MetaCyc, so a group may be only a fragment of its pathway.

reaction | equation | compartment | EC | gene rule | PMID
L-Alanine racemase | L-Alanine <-> D-Alanine | cytosol | 5.1.1.1 | Cyan8802_0923 | -
D-AlanineD-Alanine ligase (ADP-forming) | 2 D-Alanine + ATP <-> H+ + ADP + Phosphate + Ala-Ala | cytosol | 6.3.2.4 | Cyan8802_2763 | -

Genes: Cyan8802_0923, Cyan8802_2763

Subsystem: D-Alanine metabolism